Virginiamycin biosynthetic gene cluster (DoBISCUIT) (part 2 of 3)

Organism: Streptomyces virginiae; strain MAFF 10-06014

- virK (Virg_00150, AB283030 45203-44295, -): putative phosphopantetheinyl transferase. 1.4 Other
  PMID 17350183: Characterization of biosynthetic gene cluster for the production of virginiamycin M, a streptogramin type A antibiotic, in Streptomyces virginiae. (Gene. , 2007) Curator's comment: [PMID:17350183] virginiamycin M生合成gene clusterの報告。 auxiliary genes,tailoring genesを構成するvir cluster(virB, virC, virD, virE, virI, virJ, virK)の一つ。 本ORFの機能実験は行われていないが、相同性より4-phosphopantetheinyl transferaseと予測している。 Related Reference ACC Q9RFL1 NITE Myxo_00010 PmId PMID 10601310: New lessons for combinatorial biosynthesis from myxobacteria. The myxothiazol biosynthetic gene cluster of Stigmatella aurantiaca DW4/3-1. (J Biol Chem. , 1999) PMID 11134965: The mtaA gene of the myxothiazol biosynthetic gene cluster from Stigmatella aurantiaca DW4/3-1 encodes a phosphopantetheinyl transferase that activates polyketide synthases and polypeptide synthetases. (J Biochem. , 2001) Curator's comment: [PMID: 10601310] Myxothiazol生合成gene clusterの同定論文。 MtaA: Ppant transferase (Ppant=4'-phosphopantetheinyl) 4'-phosphopantetheinyl transferase MtaAによってmyxothiazol合成は活性化される。 mtaAへのkanamycin resistance geneの挿入はmyxothiazol合成を阻害する。 MtaB-MtaGのACP, PCP domainは4'-phosphopantetheine cofactorのためのputative binding siteのProsite consensus signatureを含んでいる。 -- [PMID:11134965] MtaAをACP, PCPと異種性発現して、4'-phosphopantetheinyl transferases機能があることを確認。 MtaAは他種のACP, PCPも同様に加工でき、基質特異性がゆるい。
- virJ (Virg_00160, AB283030 46003-45200, -): putative type II thioesterase. virginiamycin M type II thioesterase; 1.4 Other
  PMID 17350183: Characterization of biosynthetic gene cluster for the production of virginiamycin M, a streptogramin type A antibiotic, in Streptomyces virginiae. (Gene. , 2007) Curator's comment: virginiamycin M生合成gene clusterの報告。 auxiliary genes,tailoring genesを構成するvir cluster(virB, virC, virD, virE, virI, virJ, virK)の一つ。 相同性よりthioesteraseと予測している。 chain assembly後、ラクトン化によるマクロライド構造を形成するためにVirJにより遊離すると考察している。 本ORFの機能実験は行われていない。 Related Reference ACC Q9LAS9 PmId PMID 12055297: Type II thioesterase from Streptomyces coelicolor A3(2). (Microbiology. , 2002) Curator's comment: Streptomyces coelicolor A3(2) Thioesterase II type I PKS genes cluster中に存在するtype II thioesterases (TE IIs), scoTに関する文献。 tylO(thioesterase II) mutantをscoTが相補すること(macrolideを産生)が示されており、tylOと同等の機能を持つことが示されている。 この論文中で提唱しているTEの触媒中心の残基はこのORF内全て保存している。
- virI (Virg_00170, AB283030 46923-46036, -): putative trans-acting acyltransferase. virginiamycin M trans AT; 1.4 Other
  modules and substrates: M10 malonyl-CoA; not conserved HAFHS(H->G,A->P)
  domain order (lower case is inactive): AT
  PMID 17350183: Characterization of biosynthetic gene cluster for the production of virginiamycin M, a streptogramin type A antibiotic, in Streptomyces virginiae. (Gene. , 2007) Curator's comment: virginiamycin M生合成gene clusterの報告。 auxiliary genes,tailoring genesを構成するvir cluster(virB, virC, virD, virE, virI, virJ, virK)の一つ。 このクラスター内に唯一存在するacyltransferase。 virIの過剰発現株は、Virginamycin M生産が増加した。 各PKSにおいて、KS domainのすぐ下流にonly AT-docking siteが存在していた。また、系統解析によると、VirIはmalonyl-CoA-specific discrete ATsに分類された。 isobutyryl-CoAがchain initiationに対してどのようにPKS systemへtransferされるか、また、VirA proteinのACP-loading domainとの付着様式については不明であると述べている。 ポリケチド生合成のためのAT less type I PKSやdiscrete ATはいくつかの微生物で検出されているが、streptomyces spiciesにおけるポリケチド生合成においてdiscrete and iterative ATはまれであると記述あり。 Related Reference ACC O34825 PmId PMID 17234808: The identification of bacillaene, the product of the PksX megacomplex in Bacillus subtilis. (Proc Natl Acad Sci U S A. , 2007) Curator's comment: Bacillus subtilis Polyketide biosynthesis malonyl CoA-acyl carrier protein transacylase pksC PksX cluster内にある3つのacyltransferaseのうちの一つ。 PksCはMal-CoAに選択的であり、Malだけが唯一PksC上でloadされたのを確認している(data not shown)。 さらに、MalがPksCからAcpKへtransferされる。
- virH (Virg_00180, AB283030 54721-46952, -): non-ribosomal peptide synthetase/polyketide synthase. virginiamycin M; 1.3 PKS/NRPS hybrid
  modules and substrates: M8 serine; 9
  domain order (lower case is inactive): C - C - A - PCP - PCP - ks - ACP
  PMID 17350183: Characterization of biosynthetic gene cluster for the production of virginiamycin M, a streptogramin type A antibiotic, in Streptomyces virginiae. (Gene. , 2007) Curator's comment: virginiamycin M生合成gene clusterの報告。 virH: Hybrid NRPS-PKS module8_NRPS (-A, PCP) module9_PKS (ks, ACP) module8_NRPS について、論文中では2つのcyclization(Cy) domainがvirGに存在すると記述されているが、InterProの結果からこのドメインに対応すると考えられるCondensation domainはこのORFに存在していた。また、InterProの結果では、PCP domainが2つ存在していた。 adenylation domainは、セリンの取り込みに対して特異的なアミノ酸モチーフを保存している。 serine-adenylation domainの上流に存在する2つのCy domainは、amino acyl-S-ACP上でペプチドの伸長と取り込んだセリン分子のheterocycle formationを触媒するかもしれないと考察している。 著者らは、module8によりserine残基を取り込んだ後virginiamycin骨格の組み立てが終了すると予想しており、module9は必須ではないと考察している。 さらに、module9のKS domainは、2つのcore領域に含まれる二つの高く保存されたHis残基がそれぞれAlaとProに置換されていたため、不活性化していると推定している。
- virG (Virg_00190, AB283030 58367-54744, -): polyketide synthase. virginiamycin M; 1.1 PKS
  modules and substrates: M6; 7
  domain order (lower case is inactive): KR - ACP - KS - ACP
  PMID 17350183: Characterization of biosynthetic gene cluster for the production of virginiamycin M, a streptogramin type A antibiotic, in Streptomyces virginiae. (Gene. , 2007) Curator's comment: virginiamycin M生合成gene clusterの報告。 virG: Hybrid PKS-NRPS module6_PKS (KR, ACP) module7_PKS (KS, ACP) module8_NRPS (Cy, Cy-) module6_PKSは、2つのORFに別れている。 VirF(Virg_00200): KS-unk- VirG(Virg_00190): -KR-ACP VirFのC末端でKSドメインのすぐ下流に存在するunknown領域は、完全長のmoduleになるために、VirFとVirG間のprotein-protein interactionをしているのではないかと考察している。 module8_NRPS について、論文中では2つのcyclization(Cy) domainがこのORF上に存在すると記述されているが、InterProの結果からこのドメインに対応すると考えられるCondensation domainは隣のORF(Virg_00180_VirH)に存在していた。
- virF (Virg_00200, AB283030 60604-58361, -): polyketide synthase. virginiamycin M; 1.1 PKS
  modules and substrates: M6
  domain order (lower case is inactive): KS
  PMID 17350183: Characterization of biosynthetic gene cluster for the production of virginiamycin M, a streptogramin type A antibiotic, in Streptomyces virginiae. (Gene. , 2007) PMID 26982529: Characterization of Intersubunit Communication in the Virginiamycin trans-Acyl Transferase Polyketide Synthase. (J Am Chem Soc. , 2016) Curator's comment: [PMID: 17350183](2007) virginiamycin M生合成gene clusterの報告。 virF: PKS module6_PKS (KS, KR, ACP) 2つのORFに別れている。 VirF(Virg_00200): KS- VirG(Virg_00190): -KR-ACP VirFのC末端でKSドメインのすぐ下流に存在するunknown領域は、完全長のmoduleになるために、VirFとVirG間のprotein-protein interactionをしているのではないかと考察している。
- virE (Virg_00210, AB283030 61742-60990, -): putative decarboxylase. virginiamycin M C-12 methylation; 3.4 other modification
  PMID 17350183: Characterization of biosynthetic gene cluster for the production of virginiamycin M, a streptogramin type A antibiotic, in Streptomyces virginiae. (Gene. , 2007) Curator's comment: virginiamycin M生合成gene clusterの報告。 本ORFは、VirB, VirC, VirDと共にC12の位置でのメチル基の取り込みに関与すると予測されている。 VirD and/or E(putative enoyl-CoA hydratases)により生じる二重結合の異性化は、C11 alphabeta-unsaturated thioesterに属すると予測された。 本ORFの機能解析はしていない。 Related Reference ACC P40802 PmId PMID 16757561: Convergence of isoprene and polyketide biosynthetic machinery: isoprenyl-S-carrier proteins in the pksX pathway of Bacillus subtilis. (Proc Natl Acad Sci U S A. , 2006) Curator's comment: PKSI_BACSU(P40802) Bacillus subtilis Putative polyketide biosynthesis enoyl-CoA isomerase pksI(pksI) HMG formationに続くステップは、isopentenyl derivative形成のためのdehydration and decarboxylationであるとの推測に基づいてPksH and PksI の活性を調べた。PksIがisopentenyl productのdecarboxylationを起こす。
- virD (Virg_00220, AB283030 62518-61778, -): putative enoyl-CoA hydratase. virginiamycin M C-12 methylation; 3.4 other modification; EC 4.2.1.-
  PMID 17350183: Characterization of biosynthetic gene cluster for the production of virginiamycin M, a streptogramin type A antibiotic, in Streptomyces virginiae. (Gene. , 2007) Curator's comment: virginiamycin M生合成gene clusterの報告。 本ORFは、VirB, VirC, VirEと共にC12の位置でのメチル基の取り込みに関与すると予測されている。 VirD and/or E(putative enoyl-CoA hydratases)により生じる二重結合の異性化はC11 alpha,beta-unsaturated thioesterに属すると予測された。 本ORFの機能解析はしていない。 Related Reference ACC P40805 PmId PMID 16757561: Convergence of isoprene and polyketide biosynthetic machinery: isoprenyl-S-carrier proteins in the pksX pathway of Bacillus subtilis. (Proc Natl Acad Sci U S A. , 2006) Curator's comment: PKSH_BACSU(P40805) Bacillus subtilis_Putative polyketide biosynthesis enoyl-CoA hydratase pksH(pksH) HMG formationに続くステップは、isopentenyl derivative形成のためのdehydration and decarboxylationであるとの推測に基づいてPksH and PksI の活性を調べた。PksHがisopentenyl productのdehydrationを起こす。
- virC (Virg_00230, AB283030 63786-62533, -): putative 3-hydroxy-3-methylglutaryl-ACP synthase. virginiamycin M C-12 methylation; 3.4 other modification
  PMID 17350183: Characterization of biosynthetic gene cluster for the production of virginiamycin M, a streptogramin type A antibiotic, in Streptomyces virginiae. (Gene. , 2007) Curator's comment: virginiamycin M生合成gene clusterの報告。 VirCは、HMG-CoA synthaseであると相同性から推定している。 本ORFは、VirB, VirD, VirEと共にC12の位置でのメチル基の取り込みに関与すると予測されている。 beta-keto-S-ACP intermediateとacetate unit が縮合しacyl-S-ACP intermediateが産生すると示唆している。 本ORFの機能解析はしていない。 Related Reference ACC P40830 PmId PMID 16757561: Convergence of isoprene and polyketide biosynthetic machinery: isoprenyl-S-carrier proteins in the pksX pathway of Bacillus subtilis. (Proc Natl Acad Sci U S A. , 2006) Curator's comment: Bacillus subtilis Polyketide biosynthesis 3-hydroxy-3-methylglutaryl-ACP synthase pksG 論文中:HMG-CoA synthase pksX clusterにおけるpksGの役割を反応中間体の解析により決定している。PksGは、PksLへのbeta-methyl branch の挿入に関与するORF。 ACC Q9FD71 PmId PMID 10894743: Identification, evolution, and essentiality of the mevalonate pathway for isopentenyl diphosphate biosynthesis in gram-positive cocci. (J Bacteriol. , 2000) PMID 12107122: Enterococcus faecalis 3-hydroxy-3-methylglutaryl coenzyme A synthase, an enzyme of isopentenyl diphosphate biosynthesis. (J Bacteriol. , 2002) Curator's comment: Enterococcus faecalis_mvaS HMG-CoA synthase 論文中:3-hydroxy-3-methylglutaryl coenzyme A synthase [PMID:10894743] low GC gram-positive cocciのメバロン酸経路の遺伝子についてblast検索、系統解析をしている。 S. pneumoniae strain R6, strain 0100993でmva genes mutant作製。 [PMID:12107122] E. coli発現・精製タンパクで酵素活性みている。
- virB (Virg_00240, AB283030 65145-63805, -): putative decarboxylase. virginiamycin M C-12 methylation; 3.4 other modification
  PMID 17350183: Characterization of biosynthetic gene cluster for the production of virginiamycin M, a streptogramin type A antibiotic, in Streptomyces virginiae. (Gene. , 2007) Curator's comment: virginiamycin M生合成gene clusterの報告。 本ORFは、VirC, VirD, VirEと共にC12の位置でのメチル基の取り込みに関与すると予測されている。 VirBはVirCによりacyl-S-ACP intermediateが産生された後に働く酵素で、三級アルコールのdecarboxylationやdehydrationに関与すると推定している。 本ORFの機能解析はしていない。 Related Reference ACC P40804 PmId PMID 16757561: Convergence of isoprene and polyketide biosynthetic machinery: isoprenyl-S-carrier proteins in the pksX pathway of Bacillus subtilis. (Proc Natl Acad Sci U S A. , 2006) Curator's comment: Bacillus subtilis Polyketide biosynthesis malonyl-ACP decarboxylase pksF PksFはketosynthaseとannotationされていたが、Claisen condensation activityに必要なcysteineを保存していなかったこと、Mal-S-AcpKに対してPksFのdecalboxylationが起こることが実験的にわかったため変更された。 ACC Q8VMT6 PmId PMID 11583847: An unusual beta-ketoacyl:acyl carrier protein synthase and acyltransferase motifs in TaK, a putative protein required for biosynthesis of the antibiotic TA in Myxococcus xanthus. (FEMS Microbiol Lett. , 2001) Curator's comment: Myxococcus xanthus Putative antibiotic TA specific polyketide b-ketoacyl:ACP synthase gene disruption によりspecific polyketide β-ketoacyl:acyl carrier protein synthaseと同定している。unusual β-ketoacyl synthase and acyltransferasemotifs をもっている。(abstのみ)
- virA (Virg_00250, AB283030 86338-65444, -): polyketide synthase/non-ribosomal peptide synthetase. virginiamycin M; 1.3 PKS/NRPS hybrid
  modules and substrates: M1; 2; 3 glycine; 4; 5
  domain order (lower case is inactive): KS - dh - KR - MT - ACP - ACP - KS - DH - KR - ACP - C - A - PCP - KS - DH - KR - ACP - KS - ACP - ACP
  PMID 17350183: Characterization of biosynthetic gene cluster for the production of virginiamycin M, a streptogramin type A antibiotic, in Streptomyces virginiae. (Gene. , 2007) PMID 17375285: Identification of the bkdAB gene cluster, a plausible source of the starter-unit for virginiamycin M production in Streptomyces virginiae. (Arch Microbiol. , 2007) PMID 26982529: Characterization of Intersubunit Communication in the Virginiamycin trans-Acyl Transferase Polyketide Synthase. (J Am Chem Soc. , 2016) Curator's comment: [PMID:17350183] virginiamycin M生合成gene clusterの報告。 virA: Hybrid PKS-NRPS LM (ACP) module1_PKS (KS, dh, KR, MT, ACP, ACP) module2_PKS (KS, DH, KR, ACP) module3_NRPS(C, A, PCP) module4_PKS (KS, DH, KR, ACP) module5_PKS (KS, ACP, ACP) LMはKS,ATを保存しておらずACPのみ。 既知のPKSでも最小だと言っているがInterPro hitしない。 本クラスターのPKS modules 1,2,4,5,6,7,9はAT domainを欠損している。 AT moduleを持つのはVerI。 これはtrans ATとして機能していると予測され、系統分類によりmalonyl-CoA-specific discrete ATsに属するとしている。 starter unitであるisobutyryl-CoAのLMへの取り込みに関しては不明のまま。 isobutyryl-CoAはbkdABから供給されると示唆されている。 module1のDH domainは、inactive。 化合物の構造から、OH基は存在するが二重結合はないのでinactiveと推測している。 beta-keto modifying gene cassette(VirB,VirC,VirD,VirE)の上流に存在するmodule5の連続した2つのACPは、チャンネル中間体の機能をしており、伸長段階と同調してC12でのメチル化過程を促進するための酵素ドッキングステーションの提供を行うと予測している。 VirAは、VirB, VirC, VirD, VirE によるmetyl groupの取り込みの前に、4つのmalonate unitと1つのglycine unitの縮合反応を触媒すると予測している。 また、VirA破壊株はvirginiamycin Sは産生したがvirginiamycin Mは非産生だったことより、VirAはvirginiamycin M産生に特異的なORFだとしている。
- bkdB bkdC (Virg_00260, AB253363 89546-87834, -): putative branched-chain alpha-keto acid dehydrogenase E2 component. virginiamycin M isobutyryl-CoA; 2.2 modification addition of starter unit; EC 2.3.1.-
  PMID 17375285: Identification of the bkdAB gene cluster, a plausible source of the starter-unit for virginiamycin M production in Streptomyces virginiae. (Arch Microbiol. , 2007) Curator's comment: branched-chain alpha-keto acid dehydrogenase (BCDH) complex bkdABの機能解析報告。 bkdA欠損株を作製。 virginiamycin Mの生産能を欠いていたが、virginiamycin Sの生産には影響がなかった。 相補実験により、virginiamycin Mの生産能を回復したことを確認済み。 bkd geneは細胞の生育や形態分化には関与していなかった。 宿主大腸菌でのbkdA過剰発現株作製し触媒活性を測定、bkdAがalpha,beta subunitの融合形成をコードする事を確認。 以上より、bkdAB clusterは、virginiamycin Mの生産に必須であることを示した。 Virginiamycin M産生におけるスターターユニットisobutyryl-CoAの提供をプライマーユニットとして経由しているのではないかと予測している。
- bkdA bkdA/bkdB (Virg_00270, AB253364 94747-92714, -): putative branched-chain alpha-keto acid dehydrogenase E1 component. virginiamycin M isobutyryl-CoA; 2.2 modification addition of starter unit; EC 1.2.4.4
  PMID 17375285: Identification of the bkdAB gene cluster, a plausible source of the starter-unit for virginiamycin M production in Streptomyces virginiae. (Arch Microbiol. , 2007) Curator's comment: branched-chain alpha-keto acid dehydrogenase (BCDH) complex bkdABの機能解析報告。 アミノ酸配列の相同性と酵素活性により、BkdAはE1 alpha,beta subunitのfusionタイプであることが示された。 bkdA欠損株を作製。 virginiamycin Mの生産能を欠いていたが、virginiamycin Sの生産には影響がなかった。 相補実験により、virginiamycin Mの生産能を回復したことを確認済み。 bkd geneは細胞の生育や形態分化には関与していなかった。 宿主大腸菌でのbkdA過剰発現株作製し触媒活性を測定、bkdAがalpha beta subunitの融合形成をコードする事を確認。 以上より、bkdAB clusterは、virginiamycin Mの生産に必須であることを示した。 Virginiamycin M産生におけるスターターユニットisobutyryl-CoAの提供をプライマーユニットとして経由しているのではないかと予測している。